Curated chemical-gene interactions, Comparative Toxicogenomics Database
Organism: Mus musculus

Interactions in context:
- [Eicosapentaenoic Acid co-treated with the compound co-treated with Lipopolysaccharides] results in increased expression of AGER mRNA (PMID 22169119)
- [Eicosapentaenoic Acid co-treated with the compound co-treated with Lipopolysaccharides] results in increased expression of CAT mRNA (PMID 22169119)
- [the compound co-treated with Eicosapentaenoic Acid] inhibits the reaction [Lipopolysaccharides results in increased expression of CCL2 mRNA] (PMID 22169119)
- the compound inhibits the reaction [Lipopolysaccharides results in increased expression of CCL2 mRNA] (PMID 22169119)
- [the compound co-treated with Eicosapentaenoic Acid] inhibits the reaction [Lipopolysaccharides results in increased expression of CCL5 mRNA] (PMID 22169119)
- [the compound co-treated with Eicosapentaenoic Acid] inhibits the reaction [Lipopolysaccharides results in increased expression of CCL7 mRNA] (PMID 22169119)
- the compound inhibits the reaction [Lipopolysaccharides results in increased expression of CD80 mRNA] (PMID 22169119)
- [the compound co-treated with Eicosapentaenoic Acid] inhibits the reaction [Lipopolysaccharides results in increased expression of CSF2 mRNA] (PMID 22169119)
- the compound inhibits the reaction [Lipopolysaccharides results in increased expression of FAS mRNA] (PMID 22169119)
- [Eicosapentaenoic Acid co-treated with the compound co-treated with Lipopolysaccharides] results in increased expression of GCLM mRNA (PMID 22169119)
- [Eicosapentaenoic Acid co-treated with the compound] promotes the reaction [Lipopolysaccharides results in increased expression of HMOX1 mRNA] (PMID 22169119)
- [the compound co-treated with Eicosapentaenoic Acid] inhibits the reaction [Lipopolysaccharides results in increased expression of IL10 mRNA] (PMID 22169119)
- the compound inhibits the reaction [Lipopolysaccharides results in increased expression of IL12B mRNA] (PMID 22169119)
- [the compound co-treated with Eicosapentaenoic Acid] inhibits the reaction [Lipopolysaccharides results in increased expression of IL1B mRNA] (PMID 22169119)
- the compound promotes the reaction [Lipopolysaccharides results in increased expression of IL2RA mRNA] (PMID 22169119)
- [the compound co-treated with Eicosapentaenoic Acid] inhibits the reaction [Lipopolysaccharides results in increased expression of IL6 mRNA] (PMID 22169119)
- [Eicosapentaenoic Acid co-treated with the compound] inhibits the reaction [Lipopolysaccharides results in increased expression of MAP3K8 mRNA] (PMID 22169119)
- the compound inhibits the reaction [Lipopolysaccharides results in increased expression of MAP3K8 mRNA] (PMID 22169119)
- Eicosapentaenoic Acid promotes the reaction [[Lipopolysaccharides co-treated with the compound] results in decreased phosphorylation of MAPK8 protein] (PMID 22169119)
- [Lipopolysaccharides co-treated with the compound] results in decreased phosphorylation of MAPK8 protein (PMID 22169119)
- the compound promotes the reaction [[Lipopolysaccharides co-treated with Eicosapentaenoic Acid] results in decreased phosphorylation of MAPK8 protein] (PMID 22169119)
- [Eicosapentaenoic Acid co-treated with the compound] promotes the reaction [Lipopolysaccharides results in increased expression of MSR1 mRNA] (PMID 22169119)
- [Eicosapentaenoic Acid co-treated with the compound] inhibits the reaction [Lipopolysaccharides results in increased expression of NFKB2 mRNA] (PMID 22169119)
- the compound inhibits the reaction [[Lipopolysaccharides co-treated with Eicosapentaenoic Acid] results in increased phosphorylation of RELA protein] (PMID 22169119)
- [the compound co-treated with Eicosapentaenoic Acid] inhibits the reaction [Lipopolysaccharides results in increased expression of SERPINE1 mRNA] (PMID 22169119)
- the compound inhibits the reaction [Lipopolysaccharides results in increased expression of TNFRSF1B mRNA] (PMID 22169119)

Compound: procyanidin B3 (MeSH C479581)
